# Deleted entry
EC 2.6.1.8
Class: Transferases > Transferring nitrogenous groups > Transaminases

Comment
- Deleted entry: 2,5-diaminovalerate transaminase. This entry was found to be incorrect

History
- EC 2.6.1.8 created 1961, modified 1982, deleted 2022
